SNORD114-21 (Homo sapiens): relations recorded in Comparative Toxicogenomics Database

SNORD114-21 is affected by aflatoxin B1 [PMID 27153756]; benzo[a]pyrene [PMID 27901495]; methylisothiazolinone [PMID 31629900].